Organism: Homo sapiens
Location: Multi-pass membrane protein (Potential); Mitochondrion inner membrane
General function: Involved in ATP binding
Specific function: Could be involved in the transport of heme from the mitochondria to the cytosol. Plays a central role in the maturation of cytosolic iron-sulfur (Fe/S) cluster-containing proteins
Domains: ABC_tran (PF00005), ABC_membrane (PF00664)

Associated metabolites:
Heme; Fe2+

Gene Ontology:
Component: membrane part; intrinsic to membrane; integral to membrane; cell part
Function: nucleoside-triphosphatase activity; transmembrane transporter activity; atpase activity; active transmembrane transporter activity; primary active transmembrane transporter activity; p-p-bond-hydrolysis-driven transmembrane transporter activity; atpase activity, coupled to transmembrane movement of substances; hydrolase activity, acting on acid anhydrides, in phosphorus-containing anhydrides; binding; nucleotide binding; catalytic activity; hydrolase activity; nucleoside binding; purine nucleoside binding; adenyl nucleotide binding; atp binding; pyrophosphatase activity; hydrolase activity, acting on acid anhydrides; transporter activity; adenyl ribonucleotide binding
Process: transmembrane transport; transport; establishment of localization

References:
PMID 15489334, PMID 19608861, PMID 15772651, PMID 9653160, PMID 9621516, PMID 10196363, PMID 11050011, PMID 9883897, PMID 11843825

Protein: ATP-binding cassette sub-family B member 7, mitochondrial (gene ABCB7, UniProt O75027, HMDBP08627); also called ABC transporter 7 protein, ATP-binding cassette transporter 7